# Enterovirus protein 3CD
KEGG ortholog K25298

## Pathways
  Viral genome structure (map03230)
  Viral replication (map03240)
  Virion - Enterovirus (map03263)
